Type: synthetic organic

Targets:
1. V1A receptor [AVPR1A] (antagonist; pKi 9.2; human; PMID 11429400)
2. V1B receptor [AVPR1B] (antagonist; pKi 4.8; human; PMID 11429400)
3. V2 receptor [AVPR2] (antagonist; pKi 8.9; human; PMID 11429400)

Ligand: YM 471